Organism: Klebsiella variicola (strain 342) (Klebsiella pneumoniae)

Sub-pathway: GMP from XMP (L-Gln route)
Step 1 of 1: GMP synthase [glutamine-hydrolyzing], gene guaA (KPK_1284), UniProt B5XNM4, EC 6.3.5.2
  XMP + L-glutamine + ATP + H2O = GMP + L-glutamate + AMP + diphosphate + 2 H(+) [RHEA:11680]
  Evidence for the pathway: by sequence model

Pathway: GMP biosynthesis (purine metabolism) in Klebsiella variicola (strain 342) (Klebsiella pneumoniae).
